# Aurachin B
KEGG compound C21140

[Properties]
Formula: C25H33NO2
Exact mass: 379.2511
Mol weight: 379.535

[Reactions]
Aurachin B + H2O <=> 3,4-Dihydroxy-2-methy-4-[(2E,6E)-farnesyl]-3,4-dihydroquinoline 1-oxide (R11148, EC 1.1.1.394)
Aurachin B + NAD+ + H2O <=> 4-Hydroxy-2-methyl-3-oxo-4-[(2E,6E)-farnesyl]-3,4-dihydroquinoline 1-oxide + NADH + H+ (R11149, EC 1.1.1.394)
Aurachin B + NADPH + H+ + Oxygen <=> Aurachin B epoxide + NADP+ + H2O (R12052, EC 1.14.13.-)
Aurachin B + NADH + H+ + Oxygen <=> Aurachin B epoxide + NAD+ + H2O (R12053, EC 1.14.13.-)

[Pathways]
Biosynthesis of various antibiotics (map00998)
Metabolic pathways (map01100)
Biosynthesis of secondary metabolites (map01110)

[Modules]
Aurachin biosynthesis, anthranilate => aurachin A (M00848)

[Cross-references]
CAS: 108354-12-7
PubChem: 313046620
ChEMBL: CHEMBL574536
